# Cobalamin regulon

Organism: Photorhabdus luminescens subsp. laumondii TTO1
Source: RegPrecise 3
Regulator type: RNA regulatory element
Size: 15 genes in 1 operons
Method: comparative genomics reconstruction; positions are relative to the first gene's start codon

Regulated operons:
- cbiA-cbiB-cbiC-cbiD-cbiE-cbiT-cbiF-cbiG-cbiH-cbiJ-cbiK-cbiL-cbiP-cobU-cobS. Element: CGGGTATAAACCGCC... at -289 (score 92.9). Genes: cbiA (plu2999): Cobyrinic acid A,C-diamide synthase; cbiB (plu2998): Adenosylcobinamide-phosphate synthase; cbiC (plu2997): Cobalt-precorrin-8x methylmutase (EC 5.4.1.2); cbiD (plu2996): Cobalt-precorrin-6 synthase, anaerobic; cbiE (plu2995): Cobalt-precorrin-6y C5-methyltransferase (EC 2.1.1.-); cbiT (plu2994): Cobalt-precorrin-6y C15-methyltransferase [decarboxylating] (EC 2.1.1.-); cbiF (plu2993): Cobalt-precorrin-4 C11-methyltransferase (EC 2.1.1.133); cbiG (plu2992): Cobalamin biosynthesis protein CbiG; cbiH (plu2991): Cobalt-precorrin-3b C17-methyltransferase; cbiJ (plu2990): Cobalt-precorrin-6x reductase (EC 1.3.1.54); cbiK (plu2989): Sirohydrochlorin cobaltochelatase CbiK (EC 4.99.1.3); cbiL (plu2988): Cobalt-precorrin-2 C20-methyltransferase (EC 2.1.1.130); cbiP (plu2987): Cobyric acid synthase; cobU (plu2986): Adenosylcobinamide-phosphate guanylyltransferase (EC 2.7.7.62); cobS (plu2985): Cobalamin synthase.

Biological process: Cobalamin biosynthesis
Effector: Adenosylcobalamin
Regulator family: RF00174
Regulog: Cobalamin - Enterobacteriales
